Curated chemical-gene interactions, Comparative Toxicogenomics Database
Organism: Rattus norvegicus

Effects on cell and tissue processes:
- the compound results in decreased cardiac muscle contraction, in Heart Atria (PMID 14594195)

Compound: dibudipine (MeSH C110813)
